guanylate kinase
EC 2.7.4.8
Class: Transferases > Transferring phosphorus-containing groups > Phosphotransferases with a phosphate group as acceptor
Systematic name: ATP:(d)GMP phosphotransferase
Also called: deoxyguanylate kinase; 5'-GMP kinase; GMP kinase; guanosine monophosphate kinase; ATP:GMP phosphotransferase

## Reaction
ATP + GMP = ADP + GDP

## Reactions in KEGG
ATP + dGMP <=> ADP + dGDP (R02090)
dZMP + ATP <=> dZDP + ADP (R12852)
ATP + GMP <=> ADP + GDP (R00332)

## Substrates
ATP; GMP

## Products
ADP; GDP

## Pathways
Purine metabolism (map00230)
Metabolic pathways (map01100)

## Comment
dGMP can also act as acceptor, and dATP can act as donor.

## Orthologs
guanylate kinase (gmk, GUK1, K00942): human GUK1; budding yeast GUK1; Arabidopsis GK-1, AT3G06200, AGK2; E. coli gmk

## History
EC 2.7.4.8 created 1965

## References
Buccino RJ Jr and Roth JS. Partial purification and properties of ATP:GMP phosphransferase from rat liver. Arch Biochem Biophys 132:49-61 (1969) PMID:4307347
Hiraga S and Sugino Y. Nucleoside monophosphokinases of Escherichia coli infected and uninfected with an RNA phage. Biochim Biophys Acta 114:416-8 (1966) PMID:5329274
Griffith TJ and Helleiner CW. The partial purification of deoxynucleoside monophosphate kinases from L cells. Biochim Biophys Acta 108:114-24 (1965) PMID:5862227
Oeschger MP and Bessman MJ. Purification and properties of guanylate kinase from Escherichia coli. J Biol Chem 241:5452-60 (1966) PMID:5333666
Shimono H and Sugino Y. Metabolism of deoxyribonucleotides. Purification and properties of deoxyguanosine monophosphokinase of calf thymus. Eur J Biochem 19:256-63 (1971) PMID:5552394
